Organism: Homo sapiens
EC: 1.6.2.2
Location: Isoform 2:Cytoplasm
General function: Involved in oxidoreductase activity
Specific function: Desaturation and elongation of fatty acids, cholesterol biosynthesis, drug metabolism, and, in erythrocyte, methemoglobin reduction.
Domains: FAD_binding_6 (PF00970), NAD_binding_1 (PF00175)

Reactions:
NADH+ferricytochrome b5 = NAD+Hydrogen Ion + ferrocytochrome b5 (experimental data; R00100)

Associated metabolites:
FAD; NAD; NADH; Ferrocytochrome; Hydrogen Ion

Pathways:
Amino sugar and nucleotide sugar metabolism (map00520)

Gene Ontology:
Biological process: cholesterol biosynthetic process; blood circulation; L-ascorbic acid metabolic process
Cellular component: endoplasmic reticulum; mitochondrial inner membrane; endoplasmic reticulum membrane; lipid particle; mitochondrial outer membrane; hemoglobin complex
Function: oxidoreductase activity; catalytic activity
Molecular function: cytochrome-b5 reductase activity; FAD binding
Process: oxidation reduction; metabolic process

References:
PMID 15489334, PMID 19608861, PMID 18669648, PMID 10591208, PMID 15461802, PMID 2479590, PMID 3035541, PMID 2498303, PMID 3700359, PMID 6389526, PMID 9639531, PMID 2019583, PMID 15502298, PMID 1898726, PMID 1707593, PMID 1400360, PMID 8119939, PMID 7718898, PMID 9048929, PMID 9695975, PMID 9886302, PMID 10807796, PMID 15622768, PMID 12393396, PMID 15953014

Protein: NADH-cytochrome b5 reductase 3 (gene CYB5R3, UniProt P00387, HMDBP00125, locus 22q13.2); also called B5R, Cytochrome b5 reductase, Diaphorase-1, NADH-cytochrome b5 reductase 3 membrane-bound form, NADH-cytochrome b5 reductase 3 soluble form